Pathway figure: Delayed osteoarthritis (OA) progression mediated by exosomes derived from mesenchymal stem cells
Paper: Decoding the therapeutic potential of extracellular vesicles in osteoarthritis: from biomolecular composition to clinical translation. Wenjing Cheng, et al. Int J Surg. 2025 Dec;111(12). PMC12695218, F2
Text mining of the figure suggests these Homo sapiens genes: MSC, WNT5B, MTOR, MATN3, CCR2, GOT1

Caption: Mechanisms of delayed osteoarthritis (OA) progression mediated by exosomes derived from mesenchymal stem cells. MSC-derived exosomes alleviate arthritis through three primary mechanisms: anti-inflammatory effects (blue section, A), chondroprotection (yellow section, B), and metabolic regulation (pink section, C). Specifically, in terms of immune microenvironment modulation, exosomes secreted by umbilical cord-derived MSCs (UC-MSCs) inhibit macrophage secretion of IL-6 and TNF-α to mitigate OA. Exosomes derived from bone marrow MSCs (BMSCs) promote M1-to-M2 macrophage polarization and upregulate TUC339, which enhances M2 polarization. Exosomes secreted by human umbilical cord stromal cells (hUSCs) suppress osteoclast activity to reduce temporomandibular joint OA (TMJOA). Additionally, MSC-derived exosomes regulate the balance between regulatory T cells (Tregs) and effector T cells (Teffs). Regarding chondrocyte protection, MSC-derived exosomes increase type II collagen expression to maintain extracellular matrix homeostasis. Moreover, miR-92a-3p-enriched exosomes inhibit cartilage degradation by promoting cartilage formation via the WNT5A pathway. In terms of anti-oxidative stress and metabolic imbalance, miR-146b-5p in exosomes secreted by fetal MSCs (F-MSCs) induces autophagy in OA chondrocytes by inhibiting the PI3K/AKT/mTOR signaling pathway. Similarly, exosomes secreted by dental pulp stem cells (DPSCs) and synovial membrane MSCs (SMSCs) promote autophagy through miR-31 and MATN3, respectively. BMSC-derived exosomes also enhance autophagy by upregulating ILC3-I, ILC3-II, and beclin-1, thereby inducing mitochondrial autophagy. Furthermore, BMSC-derived exosomes induce ferroptosis via the METTL3-m6A-ACSL4 and miR-485-5p/FSP1 axes. Finally, MSC-derived exosomes trigger ferroptosis through the GOT1/CCR2 signaling pathway. Created with Biorender
